Pathway figure: Positive feedback regulatory mechanism between the NETs-cGAS-STING pathway and cellular senescence
Paper: The cGAS-STING pathway in senescence and aging-related diseases: mechanisms and therapeutic opportunities. Shiqing Tan, et al. Cell Commun Signal. 2026;24(NA). PMC13170000, F5
Candidate Homo sapiens genes, from OCR of the figure and alias matching: GSDMD, CGAS, CXCL2, CXCR2, SAA1

Caption: Positive feedback regulatory mechanism between the NETs-cGAS-STING pathway and cellular senescence. In autoimmune uveitis (AU), neutrophil aggregation around retinal blood vessels is enhanced, accompanied by NETs formation. NETs consist of a DNA scaffold embedded with bactericidal and vasoactive proteins, which can be taken up by retinal microvascular endothelial cells (RMECs) via endocytosis. The internalized NETs escape into the cytoplasm and activate the cGAS-STING pathway through their DNA scaffold, inducing the production of cytokines such as IL-6, IL-1β, and IL-8, thereby promoting cellular senescence. Notably, SASP factors generated by cGAS-STING pathway activation can feedback to promote NETosis: senescent Cxcl2 + macrophages recruit neutrophils via the CXCL2-CXCR2 axis and secrete pro-NETosis factors; senescent human gingival fibroblasts significantly enhance NETosis through SASP factors (e.g., IL-1β, IL-6, TGF-β); and senescent breast cancer cells recruit neutrophils and activate NETosis via IL-8 and SAA1. Additionally, senescent neutrophils themselves exhibit increased susceptibility to NETosis, which may be related to senescence-associated mitochondrial damage—mitochondrial damage leads to GSDMD-mediated translocation of oxidized mtDNA (Ox-mtDNA) to the cytoplasm, thereby triggering Ox-mtDNA-containing NETosis
